Pathway: lipid IV(A) biosynthesis
Organism: Shewanella denitrificans (strain OS217 / ATCC BAA-1090 / DSM 15013)

Class: Glycolipid biosynthesis

Sub-pathway: lipid IV(A) from (3R)-3-hydroxytetradecanoyl-[acyl-carrier-protein] and UDP-N-acetyl-alpha-D-glucosamine
Step 2 of 6: UDP-3-O-acyl-N-acetylglucosamine deacetylase, gene lpxC (Sden_0360), UniProt Q12SC1, EC 3.5.1.108
  a UDP-3-O-[(3R)-3-hydroxyacyl]-N-acetyl-alpha-D-glucosamine + H2O = a UDP-3-O-[(3R)-3-hydroxyacyl]-alpha-D-glucosamine + acetate [RHEA:67816]
  Cofactors: Zn(2+)
  Function: Catalyzes the hydrolysis of UDP-3-O-myristoyl-N-acetylglucosamine to form UDP-3-O-myristoylglucosamine and acetate, the committed step in lipid A biosynthesis.
  Evidence for the pathway: by sequence model
Step 6 of 6: Tetraacyldisaccharide 4'-kinase, gene lpxK (Sden_2198), UniProt Q12M47, EC 2.7.1.130
  a lipid A disaccharide + ATP = a lipid IVA + ADP + H(+) [RHEA:67840]
  Function: Transfers the gamma-phosphate of ATP to the 4'-position of a tetraacyldisaccharide 1-phosphate intermediate (termed DS-1-P) to form tetraacyldisaccharide 1,4'-bis-phosphate (lipid IVA).
  Evidence for the pathway: by sequence model
